carbazole
Rattus norvegicus, Comparative Toxicogenomics Database, MeSH C041514

Interactions in context:
- carbazole binds to and results in increased activity of AHR protein (PMID 21431309)
